Caption: AQ biosynthesis in P. aeruginosa. (A,B) Genetics of AQ biosynthesis. Anthranilic acid is converted to anthraniloyl-CoA by PqsA. The genes encoding PqsBCD, which contributes to the production of HHQ and congeners, are located in an operon with PqsA. The PqsL and PqsH enzymes, which mediate synthesis of HQNO and PQS respectively, and related congeners are encoded at distal sites of the chromosome. Each of these AQ core structures varies with respect to the length and saturation of their alkyl chain (–R). Specific CF isolates of P. aeruginosa (JSRI-2, DSAM-2, and LNAP-3) are hypothesized to defective at distinct steps in the AQ metabolic pathway as indicated. (C) AQ abbreviations used in this study.
Paper: Cystic Fibrosis Isolates of Pseudomonas aeruginosa Retain Iron-Regulated Antimicrobial Activity against Staphylococcus aureus through the Action of Multiple Alkylquinolones. Angela T. Nguyen, et al. Front Microbiol. 2016;7:1171. PMC4961689, F1
Pathway figure: AQ biosynthesis in P
